Possible Drosophila melanogaster genes, matched automatically to the figure's text: mGluR, ac, homer, Akt, Nf1, Pten, Tsc1, Rheb, LIMK1, Pak, S6k, Cyfip, dock, ras, AGO1, vig
Possible Homo sapiens genes, matched automatically to the figure's text: NF1, PTEN, TSC1, TSC2, RHEB, LIMK1, AGO1, DSCAM
Possible Mus musculus genes, matched automatically to the figure's text: ac, Nf1, Pten, Tsc1, Tsc2, Rheb, Limk1, ras, Ago1, Dscam

Caption: Fragile X Mental retardation protein regulates several cellular functions in the dendritic spine. Fragile X Mental retardation protein affects multiple aspects of neuronal metabolism. Even within a certain function like translational control, FMRP interacts with multiple pathways. Indeed, FMRP has been shown to regulate the AKT pathway via repression of PIKE. In addition, FMRP regulates CPEB that regulates translation via the poly A tail. FMRP also binds CYFIP and is part of the microRNA and short interfering pathway. FMRP also regulates the assembly of the ribosome to target RNA with the short RNA BC1. FMRP also interact with the cAMP–CREB pathway via the link with PKA but also because FMRP is produce in response to CREB activation. FMRP regulates cellular shape via actin remodeling using multiple molecules (profilin, cofilin, filamin) and receptors (Dscam, Receptor tyrosine kinase-RTK).
Paper: From Learning to Memory: What Flies Can Tell Us about Intellectual Disability Treatment. Alaura Androschuk, et al. Front Psychiatry. 2015;6:85. PMC4453272, F2
Pathway figure: Fragile X Mental retardation protein regulates several cellular functions in the dendritic spine
